Receptor: TMIGD2
Organism: Homo sapiens
Protein name: Transmembrane and immunoglobulin domain-containing protein 2

Ligands in cell-cell communication lists:
- HHLA2 (HERV-H LTR-associating protein 2): listed by ConnectomeDB2025, ICELLNET (via LIANA), ICELLNET v2, LIANA consensus, NicheNet v2, connectomeDB2020; Checkpoint: B7; plasma membrane ligand; PMID 28679835, 26405587, 25549724
- NCR3LG1 (Natural cytotoxicity triggering receptor 3 ligand 1): listed by OmniPath ligrecextra, iTALK; checkpoint